MNXR96430: Production of suberylcarnitine

Reaction: octanedioyl-CoA (MNXM1101921) + (R)-carnitine (MNXM1105737) = CoA (MNXM727276) + O-octanedioylcarnitine (MNXM729942)
Mass and charge balanced.

The same reaction in each source database:
- BiGG C8DCc (Production of suberylcarnitine): Coenzyme A + Suberyl carnitine; octanedioyl carnitine = L-Carnitine + Suberyl-CoA; octadioyl-CoA
- BiGG SUBERCROT (Production of suberyl carnitine): Coenzyme A + Suberyl carnitine; octanedioyl carnitine = L-Carnitine + Suberyl-CoA; octadioyl-CoA
